EC 3.2.1.23: beta-galactosidase (BRENDA) (part 4 of 15)
Reaction: beta-D-galactopyranosyl-(1-4)-beta-D-galactopyranosyl-(1-6)-beta-D-galactopyranosyl-(1-3)-beta-D-galactopyranose + 3 H2O = 4 beta-D-galactopyranose

Dutta, P.; Majumder, G.C. Purification and characterization of rat epididymal neutral beta-galactosidase and its changes during in vivo development (1993), Biochem. Cell Biol., 71, 22-26.
Organisms: Rattus norvegicus
Protein: neutral beta-galactosidase
Substrates and products: p-nitrophenyl-beta-D-galactoside + H2O -> p-nitrophenol + beta-D-galactose
Inhibitors (-): Hg2+; Pb2+; PCMB (1 mM, complete inhibition); Zn2+ (0.05 mM, 40% inhibition)
KM: 2 mM for p-nitrophenyl beta-D-galactopyranoside
Specific activity: 52 µmol/min/mg
Localisation: cytosol
Source tissue: epididymis
Molecular weight: 50000 Da (gel filtration)
pH optimum: 6-7.5 (pH 6.0: about 30% of maximal activity, pH 7.5: about 35% of maximal activity); 7 (neutral beta-galactosidase)
Storage: -10°C, stable for several months
Purification: neutral beta-galactosidase

Fischer, L.; Scheckermann, C.; Wagner, F. Purification and characterization of a thermotolerant beta-galactosidase from Thermomyces lanuginosa (1993), Appl. Environ. Microbiol., 61, 1497-1501.
Organisms: Thermomyces lanuginosus
Natural substrates and products: inducible enzyme
Substrates and products: lactose + H2O -> D-glucose + D-galactose; lactulose + H2O -> D-galactose + D-fructose; methyl O-beta-galactoside + H2O -> methanol + beta-D-galactose; methyl-beta-D-galactopyranoside + H2O -> methanol + beta-D-galactose; o-nitrophenyl-beta-D-galactoside + H2O -> o-nitrophenol + beta-D-galactose; p-nitrophenyl alpha-L-arabinoside + H2O -> p-nitrophenol + alpha-L-arabinose; p-nitrophenyl-beta-D-galactoside + H2O -> p-nitrophenol + beta-D-galactose; phenyl-beta-D-galactoside + H2O -> phenol + beta-D-galactose
KM: 4.8 mM for p-nitrophenyl-beta-D-galactoside; 5 mM for lactulose; 6.4 mM for methyl-beta-D-galactoside; 11.3 mM for o-nitrophenyl-beta-D-galactoside; 18.2 mM for beta-lactose; 35.9 mM for phenyl-beta-D-galactoside; 75.4 mM for p-nitrophenyl-alpha-L-arabinoside
kcat: 16 s-1 for methyl-beta-D-galactoside; 18 s-1 for beta-lactose; 33 s-1 for lactulose; 65 s-1 for phenyl-beta-D-galactoside; 941 s-1 for o-nitrophenyl-beta-D-galactoside; 1040 s-1 for p-nitrophenyl-beta-D-galactoside; 5000 s-1 for p-nitrophenyl-alpha-L-arabinoside
Localisation: intracellular
Post-translational modification: glycoprotein
Subunits: dimer (x * 75000-80000, SDS-PAGE)
Molecular weight: 220000 Da
pH optimum: 6.7-7.2
pH stability: 6-9 (37°C, 20 h, stable); 6.8 (47°C, 2 h, stable)
Thermal stability: 47 °C (pH 6.8, 2 h, stable); 50 °C (191 h, 42% loss of activity)

Onishi, N.; Tanaka, T. Purification and properties of a novel thermostable galactooligosaccharide-producing beta-galactosidase from Sterigmatomyces elviae CBS8119 (1995), Appl. Environ. Microbiol., 61, 4026-4030.
Organisms: Sterigmatomyces elviae, Sterigmatomyces elviae CBS8119
Substrates and products: lactose + H2O -> D-glucose + D-galactose [Sterigmatomyces elviae, Sterigmatomyces elviae CBS8119]; high level of transgalactosylation activity [Sterigmatomyces elviae, Sterigmatomyces elviae CBS8119]; o-nitrophenyl-beta-D-galactoside + H2O -> o-nitrophenol + beta-D-galactose [Sterigmatomyces elviae, Sterigmatomyces elviae CBS8119]
Inhibitors (-): Hg2+ [Sterigmatomyces elviae]
KM: 2.4 mM for lactose [Sterigmatomyces elviae]; 9.5 mM for o-nitrophenyl-beta-D-galactoside [Sterigmatomyces elviae]
Specific activity: 20.2 µmol/min/mg [Sterigmatomyces elviae]
Subunits: dimer (2 * 86000, SDS-PAGE) [Sterigmatomyces elviae]
Molecular weight: 86000 Da (2 * 86000, SDS-PAGE) [Sterigmatomyces elviae]; 170000 Da (gel filtration) [Sterigmatomyces elviae]
pH optimum: 4.5-5 [Sterigmatomyces elviae]
Temperature optimum: 85 °C [Sterigmatomyces elviae]
pH stability: 2.5-7 (stable) [Sterigmatomyces elviae]
Thermal stability: 80 °C (1 h, stable) [Sterigmatomyces elviae]

Huber, R.E.; Roth, N.J.; Bahl, H. Quarternary structure, Mg2+ interactions, and some kinetic properties of the beta-galactosidase from Thermoanaerobacterium thermosulfurigenes EM1 (1996), J. Protein Chem., 15, 621-629.
Organisms: Thermoanaerobacterium thermosulfurigenes, Thermoanaerobacterium thermosulfurigenes EM1
Substrates and products: o-nitrophenyl-beta-D-galactoside + H2O -> o-nitrophenol + beta-D-galactose [Thermoanaerobacterium thermosulfurigenes, Thermoanaerobacterium thermosulfurigenes EM1]; p-nitrophenyl-beta-D-galactoside + H2O -> p-nitrophenol + beta-D-galactose [Thermoanaerobacterium thermosulfurigenes, Thermoanaerobacterium thermosulfurigenes EM1]
Metals and ions: K+ (no effect) [Thermoanaerobacterium thermosulfurigenes]; Mg2+ (contains 0.19 Mg2+ per monomer) [Thermoanaerobacterium thermosulfurigenes]; Na+ (no effect) [Thermoanaerobacterium thermosulfurigenes]
Inhibitors (-): 2-deoxy-D-galactose [Thermoanaerobacterium thermosulfurigenes]; D-arabinose [Thermoanaerobacterium thermosulfurigenes]; D-galactono-1,4-lactone [Thermoanaerobacterium thermosulfurigenes]; D-galactose [Thermoanaerobacterium thermosulfurigenes]; D-glucose [Thermoanaerobacterium thermosulfurigenes]; D-Lyxose [Thermoanaerobacterium thermosulfurigenes]; glycerol [Thermoanaerobacterium thermosulfurigenes]; isopropyl thiogalactoside [Thermoanaerobacterium thermosulfurigenes]; lactose [Thermoanaerobacterium thermosulfurigenes]; ribose [Thermoanaerobacterium thermosulfurigenes]
KM: 0.37 mM for p-nitrophenyl-beta-D-galactoside (at 50°C, in presence of 10 mM Mg2+) [Thermoanaerobacterium thermosulfurigenes]; 0.39 mM for p-nitrophenyl-beta-D-galactoside (at 25°C, in presence of 10 mM Mg2+) [Thermoanaerobacterium thermosulfurigenes]; 0.58 mM for o-nitrophenyl-beta-D-galactoside (at 50°C, in presence of 10 mM Mg2+) [Thermoanaerobacterium thermosulfurigenes]; 0.64 mM for o-nitrophenyl-beta-D-galactoside (at 25°C, in presence of 10 mM Mg2+) [Thermoanaerobacterium thermosulfurigenes]
kcat: 42.4 s-1 for p-nitrophenyl-beta-D-galactoside (at 25°C, in presence of 10 mM Mg2+) [Thermoanaerobacterium thermosulfurigenes]; 54.5 s-1 for o-nitrophenyl-beta-D-galactoside (at 25°C, in presence of 10 mM Mg2+) [Thermoanaerobacterium thermosulfurigenes]; 264 s-1 for o-nitrophenyl-beta-D-galactoside (at 50°C, in presence of 10 mM Mg2+) [Thermoanaerobacterium thermosulfurigenes]; 312 s-1 for p-nitrophenyl-beta-D-galactoside (at 50°C, in presence of 10 mM Mg2+) [Thermoanaerobacterium thermosulfurigenes]
Molecular weight: 175000-178000 Da (gel filtration, non-denaturing PAGE) [Thermoanaerobacterium thermosulfurigenes]
pH optimum: 6.5 [Thermoanaerobacterium thermosulfurigenes]

Hotamisligil, S.; Hale, S.; Alroy, J.; Fischer, I.; Raghavan, S. Purification and immunological characterization of acid beta-galactosidase from dog liver (1993), Comp. Biochem. Physiol. B, 106, 373-382.
Organisms: Canis lupus familiaris
Substrates and products: 4-methylumbelliferyl-beta-D-galactoside + H2O -> 4-methylumbelliferone + beta-D-galactose
Specific activity: 3.32 µmol/min/mg
Subunits: a major band of 32000 Da and a minor band of 18000 Da and 13000 Da
Molecular weight: 180000-190000 Da (gel filtration)

Choi, Y.J.; Kim, I.H.; Lee, B.H.; Lee, J.S. Purification and characterization of beta-galactosidase from alkalophilic and thermophilic Bacillus sp. TA-11 (1995), Biotechnol. Appl. Biochem., 22, 191-201.
Organisms: Bacillus sp. (in: Bacteria), Bacillus sp. (in: Bacteria) TA-11
Substrates and products: p-nitrophenyl-beta-D-galactoside + H2O -> p-nitrophenol + beta-D-galactose [Bacillus sp. (in: Bacteria), Bacillus sp. (in: Bacteria) TA-11]
Inhibitors (-): Al3+ (1 mM, 93% inhibition) [Bacillus sp. (in: Bacteria)]; Cd2+ (1 mM, 94% inhibition) [Bacillus sp. (in: Bacteria)]; cellobiose (10 mM, 30% inhibition) [Bacillus sp. (in: Bacteria)]; Co2+ (1 mM, 54% inhibition) [Bacillus sp. (in: Bacteria)]; D-galactose (10 mM, 40% loss of activity) [Bacillus sp. (in: Bacteria)]; D-glucose (10 mM, 30% inhibition) [Bacillus sp. (in: Bacteria)]; EDTA [Bacillus sp. (in: Bacteria)]; Fe2+ (1 mM, 20% inhibition) [Bacillus sp. (in: Bacteria)]; Hg2+ (1 mM, 95% inhibition) [Bacillus sp. (in: Bacteria)]; maltose (10 mM, 24% loss of activity) [Bacillus sp. (in: Bacteria)]; starch (0.2% soluble starch) [Bacillus sp. (in: Bacteria)]; xylose (10 mM, 30% inhibition) [Bacillus sp. (in: Bacteria)]; Zn2+ (1 mM, 74% inhibition) [Bacillus sp. (in: Bacteria)]
KM: 13.5 mM for o-nitrophenyl-beta-D-galactoside [Bacillus sp. (in: Bacteria)]
Source tissue: cells from late-exponential phase [Bacillus sp. (in: Bacteria)]
Molecular weight: 200000 Da (gel filtration) [Bacillus sp. (in: Bacteria)]
pH optimum: 6 [Bacillus sp. (in: Bacteria)]
pH range: 4-8 (pH 4.0: about 30% of maximal activity, pH 8.0: about 45% of maximal activity) [Bacillus sp. (in: Bacteria)]
Temperature optimum: 40 °C [Bacillus sp. (in: Bacteria)]
Thermal stability: 40 °C (1 h, stable) [Bacillus sp. (in: Bacteria)]; 50 °C (1 h, about 20% loss of activity) [Bacillus sp. (in: Bacteria)]; 60 °C (1 h, about 60% loss of activity) [Bacillus sp. (in: Bacteria)]; 70 °C (1 h, complete inactivation) [Bacillus sp. (in: Bacteria)]

Itoh, K.; Oshima, A.; Sakuraba, H.; Suzuki, Y. Characterization and purification of human beta-galactosidase overexpressed in recombinant baculovirus-infected Spodoptera frugiperda cells (1991), J. Inherit. Metab. Dis., 14, 813-818.
Organisms: Homo sapiens
Cloning: 84000 Da precursor expressed in recombinant baculovirus-infected Spodoptera frugiperda
Purification: 84000 Da precursor expressed in recombinant baculovirus-infected Spodoptera frugiperda

Berger, J.L.; Lee, B.H.; Lacroix, C. Purification, properties and characterization of a high-molecular-mass beta-galactosidase isoenzyme from Thermus aquaticus (1997), Biotechnol. Appl. Biochem., 25, 29-41.
Organisms: Thermus aquaticus, Thermus aquaticus YT-I
Substrates and products: 1-naphthyl-beta-D-galactoside + H2O -> beta-D-galactose + 1-naphthol [Thermus aquaticus, Thermus aquaticus YT-I]; 1-naphthyl-beta-D-glucoside + H2O -> beta-D-glucose + 1-naphthol [Thermus aquaticus, Thermus aquaticus YT-I]; lactose + arabinose -> ? (transgalactosylation) [Thermus aquaticus]; lactose + cellobiose -> ? (transgalactosylation) [Thermus aquaticus]; lactose + fructose -> ? (transgalactosylation) [Thermus aquaticus, Thermus aquaticus YT-I]; lactose + lactulose -> ? (transgalactosylation) [Thermus aquaticus]; lactose + lyxose -> ? (transgalactosylation) [Thermus aquaticus]; lactose + rhamnose -> ? (transgalactosylation) [Thermus aquaticus]; lactose + xylose -> ? (transgalactosylation) [Thermus aquaticus]; specific for beta-D-anomeric linkages [Thermus aquaticus, Thermus aquaticus YT-I]; o-nitrophenyl-beta-D-galactoside + H2O -> o-nitrophenol + beta-D-galactose [Thermus aquaticus, Thermus aquaticus YT-I]
Metals and ions: Ca2+ (activates) [Thermus aquaticus]; Co2+ (activates) [Thermus aquaticus]; Fe3+ (activates) [Thermus aquaticus]; K+ (activates) [Thermus aquaticus]; Li+ (activates) [Thermus aquaticus]; Mg2+ (activates) [Thermus aquaticus]; Na+ (activates) [Thermus aquaticus]; Zn2+ (activates) [Thermus aquaticus]
Activators (+): 2-mercaptoethanol (activates) [Thermus aquaticus]; Cys (activates) [Thermus aquaticus]; dithiothreitol (activates) [Thermus aquaticus]; glutathione (activates) [Thermus aquaticus]; Urea (slight activation at 1 mM and at 10 mM) [Thermus aquaticus]
Inhibitors (-): Co2+ (2.5 mM CoCl2, inhibits hydrolysis of lactose and transferase activity) [Thermus aquaticus]; EDTA (1 mM, 10% inhibition) [Thermus aquaticus]; iodoacetate [Thermus aquaticus]; p-chlorobenzene sulfonic acid [Thermus aquaticus]; p-hydroxymercuribenzoate [Thermus aquaticus]; phenylmethylsulfonyl fluoride (1 mM, 23% inhibition) [Thermus aquaticus]
KM: 6.59 mM for o-nitrophenyl-beta-D-galactoside [Thermus aquaticus]; 36 mM for lactose (calculated from glucose liberated from lactose) [Thermus aquaticus]; 60 mM for lactose (calculated from disappearance from lactose) [Thermus aquaticus]
Specific activity: 5.733 µmol/min/mg [Thermus aquaticus]
Subunits: x * 59000, SDS-PAGE [Thermus aquaticus]
Molecular weight: 59000 Da (x * 59000, SDS-PAGE) [Thermus aquaticus]; 700000 Da (gel filtration) [Thermus aquaticus]; 750000 Da (non-denaturing PAGE) [Thermus aquaticus]
pH optimum: 5.5 (at 70°C) [Thermus aquaticus]
pH range: 4.5-6.5 (about 45% of maximal activity at pH 4.5 and at pH 6.5) [Thermus aquaticus]
Temperature optimum: 80 °C (at pH 7.0) [Thermus aquaticus]
Temperature range: 60-85 °C (60°C: about 75% of maximal activity, 85°C: about 90% of maximal activity) [Thermus aquaticus]
Thermal stability: thermostability is enhanced by CaCl2 [Thermus aquaticus]
Stability: thermostability is enhanced by CaCl2 [Thermus aquaticus]

Dumortier, V.; Brassart, C.; Bouquelet, S. Purification and properties of a beta-D-galactosidase from Bifidobacterium bifidum exhibiting a transgalactosylation reaction (1994), Biotechnol. Appl. Biochem., 19, 341-354.
Organisms: Bifidobacterium bifidum
Substrates and products: lactose + alpha-D-methyl-galactoside -> ? (transgalactosylation); lactose + alpha-D-methyl-glucoside -> ? (transgalactosylation); lactose + glucose -> ? (transgalactosylation); lactose + H2O -> D-glucose + D-galactose; lactose + p-nitrophenyl beta-D-glucoside -> ? (transgalactosylation); lactose + sucrose -> ? (transgalactosylation); lactose + xylose -> ? (transgalactosylation); p-nitrophenyl-beta-D-galactoside + alpha-D-methyl-galactoside -> ? (transgalactosylation); p-nitrophenyl-beta-D-galactoside + alpha-D-methyl-glucoside -> ? (transgalactosylation); p-nitrophenyl-beta-D-galactoside + glucose -> ? (transgalactosylation); p-nitrophenyl-beta-D-galactoside + H2O -> p-nitrophenol + beta-D-galactose; p-nitrophenyl-beta-D-galactoside + p-nitrophenyl beta-D-glucoside -> ? (transgalactosylation); p-nitrophenyl-beta-D-galactoside + sucrose -> ? (transgalactosylation); p-nitrophenyl-beta-D-galactoside + xylose -> ? (transgalactosylation)
Metals and ions: Ca2+ (2.5 mM CaCl2, activates hydrolysis of lactose and p-nitrophenyl-beta-D-galactoside); Mn2+ (2.5 mM MnCl2, activates hydrolysis of lactose and p-nitrophenyl-beta-D-galactoside); Sn2+ (2.5 mM SnCl2, activates hydrolysis of lactose)
Activators (+): EDTA (5 mM, activates transferase activity)
Inhibitors (-): Ca2+ (2.5 mM CaCl2, inhibition of transferase activity); Co2+; Mn2+ (2.5 mM MnCl2, inhibition of transferase activity); Sn2+ (2.5 mM SnCl2, inhibition of hydrolysis of p-nitrophenyl-beta-D-galactoside and of transferase activity); Zn2+ (2.5 mM ZnCl2, inhibition of hydrolysis of p-nitrophenyl-beta-D-galactoside)
KM: 2 mM for p-nitrophenyl-beta-D-galactoside; 13 mM for lactose (hydrolysis); 800 mM for lactose (transgalactosylation)
Localisation: intracellular; membrane
Molecular weight: 362000 Da (gel filtration)
pH optimum: 4.8 (transgalactosylation); 6.5 (hydrolysis of lactose or p-nitrophenyl-beta-D-galactoside)
Temperature optimum: 37-39 °C (hydrolysis of lactose or p-nitrophenyl-beta-D-galactoside); 45 °C (transgalactosylation)
Thermal stability: lactose provides a heat-protective effect; 45 °C (4 h, stable)
Stability: lactose provides a heat-protective effect

Nakao, M.; Harada, M.; Kodama, Y.; Nakayama, T.; Shibano, Y.; Amachi, T. Purification and characterization of a thermostable beta-galactosidase with high transgalactosylation activity from Saccharopolyspora rectivirgula (1994), Appl. Microbiol. Biotechnol., 40, 657-663.
Organisms: Saccharopolyspora rectivirgula, Saccharopolyspora rectivirgula V2-2
Substrates and products: 2-nitrophenyl beta-D-galactopyranoside + H2O -> 2-nitrophenol + beta-D-galactose [Saccharopolyspora rectivirgula, Saccharopolyspora rectivirgula V2-2]; lactose -> ? (transgalactosylation; product: oligosaccharides with the general structure (Gal)n-Glc, where n is 1, 2, 3, and 4 with a glucose at a reducing terminal) [Saccharopolyspora rectivirgula, Saccharopolyspora rectivirgula V2-2]; lactose + H2O -> D-glucose + D-galactose [Saccharopolyspora rectivirgula, Saccharopolyspora rectivirgula V2-2]; p-nitrophenyl-beta-D-galactoside + H2O -> p-nitrophenol + beta-D-galactose [Saccharopolyspora rectivirgula, Saccharopolyspora rectivirgula V2-2]
Metals and ions: Ca2+ (0.01 mM, activates) [Saccharopolyspora rectivirgula]; K+ (10 mM, activates) [Saccharopolyspora rectivirgula]; Mg2+ (0.01 mM, activates) [Saccharopolyspora rectivirgula]; Mn2+ (0.01 mM, activates) [Saccharopolyspora rectivirgula]; Na+ (10 mM, activates) [Saccharopolyspora rectivirgula]; Na+ (half-maximal activation at 0.1 mM) [Saccharopolyspora rectivirgula]
Inhibitors (-): Ag+ [Saccharopolyspora rectivirgula]; Cu2+ [Saccharopolyspora rectivirgula]; D-galactosamine [Saccharopolyspora rectivirgula]; D-galactose [Saccharopolyspora rectivirgula]; EDTA [Saccharopolyspora rectivirgula]; EGTA [Saccharopolyspora rectivirgula]; isopropyl beta-D-thiogalactoside [Saccharopolyspora rectivirgula]; methyl beta-D-thiogalactoside [Saccharopolyspora rectivirgula]; Pb2+ [Saccharopolyspora rectivirgula]
KM: 0.04 mM for p-nitrophenyl-beta-D-galactoside [Saccharopolyspora rectivirgula]; 0.75 mM for lactose [Saccharopolyspora rectivirgula]
kcat: 47.6 s-1 for o-nitrophenyl-beta-D-galactoside [Saccharopolyspora rectivirgula]; 55.8 s-1 for p-nitrophenyl-beta-D-galactoside [Saccharopolyspora rectivirgula]; 63.1 s-1 for lactose [Saccharopolyspora rectivirgula]
Localisation: extracellular [Saccharopolyspora rectivirgula]
Subunits: monomer (1 * 145000, SDS-PAGE) [Saccharopolyspora rectivirgula]
Molecular weight: 145000 Da (determination of sedimentation velocity and sedimention equilibrium) [Saccharopolyspora rectivirgula]
pH optimum: 6.5-7.2 (hydrolysis of lactose and p-nitrophenyl-beta-D-galactoside) [Saccharopolyspora rectivirgula]
Thermal stability: 60 °C (pH 7.2, 4 h, in presence of 1.75 M lactose and 0.01 mM MnCl2, stable up to) [Saccharopolyspora rectivirgula]
Application: nutrition (enzyme potentially serves as an inexpensive beta-galactosidase in food industry) [Saccharopolyspora rectivirgula]

Pearl, L.H.; Hemmings, A.M.; Nucci, R.; Rossi, M. Crystallization and preliminary X-ray analysis of the beta-galactosidase from the extreme thermophilic archaebacterium Sulfolobus solfataricus (1993), J. Mol. Biol., 229, 561-563.
Organisms: Saccharolobus solfataricus

Jacobson, R.H.; Matthews, B.W. Crystallization of beta-galactosidase from Escherichia coli (1992), J. Mol. Biol., 223, 1177-1182.
Organisms: Escherichia coli

Nanba, E.; Tsuji, A.; Omura, K.; Suzuki, Y. GM1-gangliosidosis: abnormalities in biosynthesis and early processing of beta-galactosidase in fibroblasts (1988), Biochem. Biophys. Res. Commun., 29, 794-800.
Organisms: Homo sapiens
Post-translational modification: proteolytic modification (in normal cells an 84000 Da precursor is processed first to an intermediate form of higher molecular weight and then to a 64000 Da mature enzyme. In one case of GM1-gangliosidosis a precursor of abnormally high molecular weight is observed, no further processing occurs to the 88000 Da enzyme form)

Ljungcrantz, P.; Bulow, L.; Mosbach, K. Construction and characterization of a recombinant tripartite enzyme, galactose dehydrogenase/beta-galactosidase/galactokinase (1990), FEBS Lett., 275, 91-94.
Organisms: Pseudomonas fluorescens
Variants: in-frame gene fusion between galactose dehydrogenase, beta-galactosidase and galactokinase, the two major enzyme forms of hybrid protein consist of 4 and 8 subunits, each subunit is made up of one monomer each of galactose dehydrogenase, EC 1.1.1.48, beta-galactosidase, EC 3.2.1.23, and galactokinase, EC 2.7.1.6
Purification: gene fusion between galactose dehydrogenase, beta-galactosidase and galactokinase

Ulezlo, I.V.; Tsereteli, A.K.; Portnaya, I.B.; Bezborodov, A.M. beta-Galactosidase of the extreme thermophilic anaerobic bacterium Thermoanaerobium sp. 2905 and its immobilization (2001), Appl. Biochem. Microbiol., 37, 41-44.
Organisms: Thermoanaerobium sp., Thermoanaerobium sp. 2905
Substrates and products: lactose + H2O -> D-glucose + D-galactose [Thermoanaerobium sp., Thermoanaerobium sp. 2905]; p-nitrophenyl beta-D-galactopyranoside + H2O -> p-nitrophenol + beta-D-galactose [Thermoanaerobium sp., Thermoanaerobium sp. 2905]
pH optimum: 4.5-5 (hydrolysis of lactose) [Thermoanaerobium sp.]; 6 (hydrolysis of p-nitrophenyl beta-D-galactopyranoside) [Thermoanaerobium sp.]
Temperature optimum: 80 °C (hydrolysis of lactose or p-nitrophenyl beta-D-galactopyranoside) [Thermoanaerobium sp.]
Temperature range: 40-80 °C (40°C: 50% of maximal activity, 80°C: optimum) [Thermoanaerobium sp.]

van Laere, K.M.; Abee, T.; Schols, H.A.; Beldman, G.; Voragen, A.G. Characterization of a novel beta-galactosidase from Bifidobacterium adolescentis DSM 20083 active towards transgalactooligosaccharides (2000), Appl. Environ. Microbiol., 66, 1379-1384.
Organisms: Bifidobacterium adolescentis
Protein: DSM 20083
Substrates and products: 4-nitrophenyl alpha-D-glucopyranoside + H2O -> 4-nitrophenol + D-glucose; beta-Gal II shows no activity towards lactose; p-nitrophenyl alpha-arabinofuranoside + H2O -> p-nitrophenol + alpha-arabinose (weak activity); p-nitrophenyl alpha-D-galactopyranoside + H2O -> p-nitrophenol + alpha-D-galactose; p-nitrophenyl beta-D-galactopyranoside + H2O -> p-nitrophenol + beta-D-galactose; p-nitrophenyl beta-D-glucopyranoside + H2O -> p-nitrophenol + beta-D-glucose; p-nitrophenyl beta-D-xylopyranoside + H2O -> p-nitrophenol + beta-D-xylose
Subunits: tetramer (4 * 89000, SDS-PAGE)
Molecular weight: 89000 Da (4 * 89000, SDS-PAGE); 350000 Da (gel filtration)
pH optimum: 6
Names used: beta-Gal II

Sheridan, P.P.; Brenchley, J.E. Characterization of a salt-tolerant family 42 beta-galactosidase from a psychrophilic antarctic Planococcus isolate (2000), Appl. Environ. Microbiol., 66, 2438-2444.
Organisms: Planococcus sp. (in: Bacteria)
Protein: bgaA (Q9KI47)
Substrates and products: o-nitrophenyl beta-D-fucopyranoside + H2O -> o-nitrophenol + beta-D-fucose (6.1% of the activity with o-nitrophenyl beta-D-galactopyranoside); o-nitrophenyl beta-D-galactopyranoside + H2O -> o-nitrophenol + beta-D-galactose; p-nitrophenyl beta-D-fucopyranoside + H2O -> p-nitrophenol + beta-D-fucose (3.8% of the activity with o-nitrophenyl beta-D-galactopyranoside); p-nitrophenyl beta-D-galactopyranoside + H2O -> p-nitrophenol + beta-D-galactose (93% of the activity with o-nitrophenyl beta-D-galactopyranoside)
Metals and ions: KCl (still active in presence of 4 M, more active in presence of KCl than in presence of NaCl); NaCl (still active in presence of 4 M, more active in presence of KCl than in presence of NaCl)
Inhibitors (-): lactose (10 mM, 29% inhibition at 1.1 mM o-nitrophenyl beta-D-galactopyranoside)
kcat: 81.8 s-1 for o-nitrophenyl beta-D-galactopyranoside (1.9°C); 104 s-1 for o-nitrophenyl beta-D-galactopyranoside (10°C); 288 s-1 for o-nitrophenyl beta-D-galactopyranoside (20°C); 507 s-1 for o-nitrophenyl beta-D-galactopyranoside (30°C); 603 s-1 for o-nitrophenyl beta-D-galactopyranoside (39°C)
Subunits: dimer (2 * 75000, SDS-PAGE)
Molecular weight: 75000 Da (2 * 75000, SDS-PAGE); 155000 Da (light scattering experiments)
pH optimum: 6.5
Temperature optimum: 42 °C
Temperature range: 24-56 °C (24°C: about 45% of maximal activity, 56°C: about 70% of maximal activity)
Thermal stability: 42 °C (2 h, stable); 48 °C (1 h, about 35% loss of activity); 55 °C (10 min, complete and irreversible inactivation after 10 min)

Hoyoux, A.; Jennes, I.; Dubois, P.; Genicot, S.; Dubail, F.; Francois, J.M.; Baise, E.; Feller, G.; Gerday, C. Cold-adapted beta-galactosidase from the antarctic psychrophile Pseudoalteromonas haloplanktis (2001), Appl. Environ. Microbiol., 67, 1529-1535.
Organisms: Pseudoalteromonas haloplanktis, Pseudoalteromonas haloplanktis TAE 79
Protein: lacZ (P81650) (TAE 79) [Pseudoalteromonas haloplanktis, Pseudoalteromonas haloplanktis TAE 79]
Substrates and products: lactose + H2O -> D-glucose + D-galactose [Pseudoalteromonas haloplanktis, Pseudoalteromonas haloplanktis TAE 79]; o-nitrophenyl beta-D-galactopyranoside + H2O -> o-nitrophenol + beta-D-galactose [Pseudoalteromonas haloplanktis, Pseudoalteromonas haloplanktis TAE 79]
Inhibitors (-): Cu2+ (1 mM, strong inhibition) [Pseudoalteromonas haloplanktis]; EDTA (5 mM, 90% loss of activity. Excess of Mg2+, Mn2+, Li2+ and Ca2+ restores activity) [Pseudoalteromonas haloplanktis]; Ni2+ (1 mM, strong inhibition) [Pseudoalteromonas haloplanktis]; Zn2+ (1 mM, strong inhibition) [Pseudoalteromonas haloplanktis]
KM: 2.4 mM for lactose (25°C) [Pseudoalteromonas haloplanktis]
kcat: 33 s-1 for lactose (25°C) [Pseudoalteromonas haloplanktis]; 203 s-1 for o-nitrophenyl beta-D-galactopyranoside (20°C) [Pseudoalteromonas haloplanktis]
Specific activity: 138.2 µmol/min/mg [Pseudoalteromonas haloplanktis]
Subunits: x * 118000, SDS-PAGE [Pseudoalteromonas haloplanktis]
Molecular weight: 118000 Da (x * 118000, SDS-PAGE) [Pseudoalteromonas haloplanktis]
pH optimum: 8.5 (hydrolysis of o-nitrophenyl beta-D-galactopyranoside) [Pseudoalteromonas haloplanktis]
Temperature optimum: 48 °C (hydrolysis of o-nitrophenyl beta-D-galactopyranoside) [Pseudoalteromonas haloplanktis]
Temperature range: 28-48 °C (28°C: about 45% of maximal activity, 48°C: optimum, 50°C: about 5% of maximal activity, hydrolysis of o-nitrophenyl beta-D-galactopyranoside) [Pseudoalteromonas haloplanktis]
pI: 6.9 (isoelectric focusing) [Pseudoalteromonas haloplanktis]
pH stability: 6.5-10 (stable) [Pseudoalteromonas haloplanktis]
Thermal stability: 48 °C (melting point of wild-type enzyme) [Pseudoalteromonas haloplanktis]; 50 °C (melting point of recombinant enzyme) [Pseudoalteromonas haloplanktis]
Cloning: expression in Escherichia coli [Pseudoalteromonas haloplanktis]
Application: nutrition (cold-adapted beta-galactosidase could be used to hydrolyze lactose in dairy products processed in refrigerated plants) [Pseudoalteromonas haloplanktis]

Fernandes, S.; Geueke, B.; Delgado, O.; Coleman, J.; Hatti-Kaul, R. beta-Galactosidase from a cold-adapted bacterium: purification, characterization and application for lactose hydrolysis (2002), Appl. Microbiol. Biotechnol., 58, 313-321.
Organisms: Pseudomonas sp.
Substrates and products: lactose + H2O -> D-glucose + D-galactose; o-nitrophenyl beta-D-galactopyranoside + H2O -> o-nitrophenol + beta-D-galactose
Metals and ions: K+ (activates); Mg2+ (activates); Mn2+ (activates); Na+ (activates)
Inhibitors (-): Ca2+; Cu2+; Hg2+; Zn2+
pH optimum: 9 (hydrolysis of o-nitrophenyl beta-D-galactopyranoside)
Temperature optimum: 26 °C (hydrolysis of o-nitrophenyl beta-D-galactopyranoside)
Thermal stability: 30 °C (sensitive to temperatures above)
Stability: the enzyme immobilized on Sepharose is more stable

Hung, M.N.; Lee, B.H. Purification and characterization of a recombinant beta-galactosidase with transgalactosylation activity from Bifidobacterium infantis HL96 (2002), Appl. Microbiol. Biotechnol., 58, 439-445.
Organisms: Bifidobacterium longum subsp. infantis, Bifidobacterium longum subsp. infantis HL96
Substrates and products: lactose + H2O -> D-glucose + D-galactose [Bifidobacterium longum subsp. infantis, Bifidobacterium longum subsp. infantis HL96]; strong transgalactosylation activity [Bifidobacterium longum subsp. infantis, Bifidobacterium longum subsp. infantis HL96]; o-nitrophenyl beta-D-galactopyranoside + H2O -> o-nitrophenol + beta-D-galactose [Bifidobacterium longum subsp. infantis, Bifidobacterium longum subsp. infantis HL96]
Metals and ions: K+ (10 mM, required) [Bifidobacterium longum subsp. infantis]; Na+ (10 mM, required) [Bifidobacterium longum subsp. infantis]
Inhibitors (-): Cr3+ [Bifidobacterium longum subsp. infantis]; EDTA [Bifidobacterium longum subsp. infantis]; galactose (inhibits hydrolysis of lactose) [Bifidobacterium longum subsp. infantis]; PCMB [Bifidobacterium longum subsp. infantis]; Urea [Bifidobacterium longum subsp. infantis]
KM: 2.6 mM for o-nitrophenyl beta-D-galactopyranoside [Bifidobacterium longum subsp. infantis]
Subunits: tetramer (4 * 115000, SDS-PAGE) [Bifidobacterium longum subsp. infantis]
Molecular weight: 115000 Da (4 * 115000, SDS-PAGE) [Bifidobacterium longum subsp. infantis]; 470000 Da (nondenaturing PAGE) [Bifidobacterium longum subsp. infantis]
pH optimum: 7.5 (hydrolysis of lactose or o-nitrophenyl beta-D-galactopyranoside) [Bifidobacterium longum subsp. infantis]
Temperature optimum: 50 °C (hydrolysis of o-nitrophenyl beta-D-galactopyranoside) [Bifidobacterium longum subsp. infantis]; 60 °C (hydrolysis of lactose) [Bifidobacterium longum subsp. infantis]
pH stability: 5-8.5 (stable over the range) [Bifidobacterium longum subsp. infantis]
Thermal stability: 50 °C (pH 7.0, 80 min, stable) [Bifidobacterium longum subsp. infantis]
Cloning: expression in Escherichia coli [Bifidobacterium longum subsp. infantis]

Zhang, S.; Bagshaw, R.; Hilson, W.; Oho, Y.; Hinek, A.; Clarke, J.T.; Callahan, J.W. Characterization of beta-galactosidase mutations Asp332-->Asn and Arg148-->Ser, and a polymorphism, Ser532-->Gly, in a case of GM1 gangliosidosis (2000), Biochem. J., 348, 621-632.
Organisms: Homo sapiens
Natural substrates and products: patients with type 1 HM1 gangliosidosis (mutation D332N on one allele and mutation S532G on the other allele) have less than 1% residual beta-galactosidase activity and minimal detectable levels of immunoreactive beta-galactosidase protein in fibroblasts. Most of the missense mutations described in GM1 gangliosidosis have little effect on catalytic activity, but do affect protein conformation such that the resulting protein cannot be transported out of the ER and fails to arrive in the lysosome. This accounts for the minimal amounts of the enzyme protein and activity seen in most GM1 gangliosidosis patient fibroblast
Variants: D332N (mutation seriously reduces catalytic activity); R148S (mutation has no effect on catalytic activity)
Cloning: expression in COS cells

Pessela, B.C.; Mateo, C.; Carrascosa, A.V.; Vian, A.; Garcia, J.L.; Rivas, G.; Alfonso, C.; Guisan, J.M.; Fernandez-Lafuente, R. One-step purification,covalent immobilization, and additional stabilization of a thermophilic poly-His-tagged beta-galactosidase from Thermus sp. strain T2 by using novel heterofunctional chelate-epoxy Sepabeads (2003), Biomacromolecules, 4, 107-113.
Organisms: Thermus sp.
Stability: covalent immobilization, and additional stabilization of a thermophilic poly-His-tagged beta-galactosidase by using novel heterofunctional chelate-epoxy Sepabeads
Cloning: poly-His-tagged beta-galactosidase overexpressed in Escherichia coli
Purification: one-step purification

Kaneko, S.; Kobayashi, H. Purification and characterization of extracellular beta-galactosidase secreted by supension cultured rice (Oryza sativa L.) cells (2003), Biosci. Biotechnol. Biochem., 67, 627-630.
Organisms: Oryza sativa
Substrates and products: galactoxyloglucan + H2O -> galactose + ?; p-nitrophenyl beta-D-galactopyranoside + H2O -> p-nitrophenol + beta-D-galactose; pectic galactan + H2O -> galactose + ?
Specific activity: 65.1 µmol/min/mg
Localisation: extracellular
Source tissue: culture medium
Subunits: dimer (1 * 47000 + 1 * 40000, SDS-PAGE)
Molecular weight: 40000 Da (1 * 47000 + 1 * 40000, SDS-PAGE); 47000 Da (1 * 47000 + 1 * 40000, SDS-PAGE); 65000 Da (gel filtration)
pH optimum: 3.5
Temperature optimum: 60 °C
pH stability: 5 (30°C, 60 min, slow inactivation above)
Thermal stability: 45 °C (pH 4.0, 60 min, inactivation above)

Batra, N.; Singh, J.; Banerjee, U.C.; Patnaik, P.R.; Sobti, R.C. Production and characterization of a thermostable beta-galactosidase from Bacillus coagulans RCS3 (2002), Biotechnol. Appl. Biochem., 36, 1-6.
Organisms: Weizmannia coagulans, Weizmannia coagulans RCS3
Substrates and products: lactose + H2O -> D-glucose + D-galactose [Weizmannia coagulans, Weizmannia coagulans RCS3]; efficient hydrolysis of whey [Weizmannia coagulans, Weizmannia coagulans RCS3]; o-nitrophenyl beta-D-galactopyranoside + H2O -> o-nitrophenol + beta-D-galactose [Weizmannia coagulans, Weizmannia coagulans RCS3]
Activators (+): EDTA (20.0 mM, activation to 116%) [Weizmannia coagulans]
Inhibitors (-): Cu2+ (2.0 mM, 91% inhibition) [Weizmannia coagulans]; D-glucose (0.1 M, 12% inhibition) [Weizmannia coagulans]; galactose (0.1 M, 91% inhibition, competitive) [Weizmannia coagulans]; Hg2+ (2.0 mM, 66% inhibition) [Weizmannia coagulans]; Ni2+ (2.0 mM, 76% inhibition) [Weizmannia coagulans]
pH optimum: 6.8 [Weizmannia coagulans]
Temperature optimum: 65 °C [Weizmannia coagulans]
Temperature range: 50-70 °C (50°C: about 45% of maximal activity, 70°C: about 30% of maximal activity) [Weizmannia coagulans]
Thermal stability: 63 °C (half-life: 15 h) [Weizmannia coagulans]; 65 °C (half-life: 2 h) [Weizmannia coagulans]
Application: nutrition (high thermostability and pH-stability and good hydrolytic capability make this enzyme potentially useful in dairy industry) [Weizmannia coagulans]